DCS2 (SGD:S000005699)
GO-CAM causal activity model. Organism: Saccharomyces cerevisiae S288C.

Annotated activities:
- DCS2 acts in cellular response to starvation [PMID 15240832]
- DCS2 acts in deadenylation-dependent decapping of nuclear-transcribed mRNA [PMID 16963086]
Other statements:
- DCS2 (located in P-body) [PMID 16963086]
- DCS2 (located in cytoplasm) [PMID 14562095]